Pathway figure: Major pathways affected by TFIIS knockdown in MCF7
Paper: Knockdown of TFIIS by RNA silencing inhibits cancer cell proliferation and induces apoptosis. Kyle Hubbard, et al. BMC Cancer. 2008;8:133-133. PMC2390572, F8
Automatic matches of the figure's words to Homo sapiens gene names (unchecked): RPL27, SLC25A19, RPL41, RPL21, RPL35, RPS23, RPL18, MYC, KITLG, RPL23, CDKN2A, BRD2, TP53, FGFR3, GTF2B, IRAK1, BLZF1, SMARCA4, AR, CFI, SMARCC2, HIP1, SERPINB5, CFHR4, NRP2, MDH1, PLXNA3
Automatic matches of the figure's words to Mus musculus gene names (unchecked): Rpl27, Slc25a19, Rpl41, Rpl21, Rpl35, Rps23, Rpl18, Myc, Rpl23, Cdkn2a, Brd2, Fgfr3, Gtf2b, Irak1, Blzf1, Smarca4, Ar, Cfi, Smarcc2, Hip1, Serpinb5, Cfhr4, Nrp2, Mdh1, Plxna3

Caption: Major pathways affected by TFIIS knockdown in MCF7. Network analysis employed Ingenuity® Systems software [31]. The software manufacturer maintains a copyright on the image networks. The Ingenuity networks display in color focus genes that are upregulated (green) and downregulated (red) by other proteins. The affect can be direct (solid lines) or indirect (broken lines). Triangle's represent kinases, diamonds enzymes, ovals Transcription regulators, rectangles G–Protein Coupled receptors and circles, other. The pathway represents MCF7 pathway 1. A list of focus genes for each pathway is provided in Additional file .
